Hcn2 (MGI:MGI:1298210)
GO-CAM causal activity model. Organism: Mus musculus.

Annotated activities:
- Hcn2 acts causally upstream of or within regulation of membrane potential [genetic interaction: PMID 15564593]
- Hcn2 has protein binding; input Pex5l [physical interaction: PMID 15564593]
Other statements:
- Hcn2 (located in membrane) [direct assay: PMID 30886335]